D-Glucuronic acid (cpd19178) in ModelSEED biochemistry

formula C6H9O7, charge -1, mass 194.0; SMILES O=C[C@H](O)[C@@H](O)[C@H](O)[C@H](O)C(=O)[O-]; InChIKey IAJILQKETJEXLJ-QTBDOELSSA-M

KEGG C16245; ChEBI 142686

Formed in:
- NADP + Gulonate <=> NADPH + H+ + D-Glucuronic acid (rxn48938)
- Glucuronate <=> D-Glucuronic acid (rxn54523)